Sodium zirconium cyclosilicate (USAN)
KEGG drug D10727
Also called: Sodium zirconium cyclosilicate hydrate (JAN); Lokelma (TN)

Properties:
Formula: ZrH4O6. 3H4SiO4. 2H2O. 2Na
Exact mass: 559.8698
Mol weight: 561.61

Efficacy:
Antihyperkalemic, Potassium lowering agent

Classification:
Anatomical Therapeutic Chemical (ATC) classification > V VARIOUS > V03 ALL OTHER THERAPEUTIC PRODUCTS > V03A ALL OTHER THERAPEUTIC PRODUCTS > V03AE Drugs for treatment of hyperkalemia and hyperphosphatemia > V03AE10 Sodium zirconium cyclosilicate
USP drug classification > Electrolytes/Minerals/Metals/Vitamins > Potassium Binders > Sodium Zirconium Cyclosilicate
Therapeutic category of drugs in Japan > 2  Agents affecting individual organs > 21  Cardiovascular agents > 219  Miscellaneous > 2190  Miscellaneous
New drug approvals in the USA [br08319.html] > New molecular entities and new therapeutic biological products
New drug approvals in Europe [br08329.html] > European public assessment reports (EPAR) authorised medicine
New drug approvals in Japan [br08318.html] > Drugs with new active ingredients
New drug approvals in the USA, Europe and Japan [br08328.html] > Approval dates by FDA, EMA and PMDA

Comment:
selective cation exchanger
Treatment of hyperkalemia
Therapeutic category: 2190
ATC code: V03AE10
Product: D10727<JP/US>

Cross-references:
CAS: 242800-27-7
PubChem: 254741688
